7,8-dihydroneopterin triphosphate biosynthesis in Shewanella baltica (strain OS185)

Class: Cofactor biosynthesis

Sub-pathway: 7,8-dihydroneopterin triphosphate from GTP
Step 1 of 1: GTP cyclohydrolase 1, gene folE (Shew185_0371), UniProt A6WIA1, EC 3.5.4.16
  GTP + H2O = 7,8-dihydroneopterin 3'-triphosphate + formate + H(+) [RHEA:17473]
  Evidence for the pathway: by sequence model
